Organism: Homo sapiens

Receptors in cell-cell communication lists:
1. CNR1 (Cannabinoid receptor 1): listed by MetaLinksDB; metabolite binding; score 801
2. GPR119 (Glucose-dependent insulinotropic receptor): listed by MetaLinksDB; metabolite activation
3. GPR55 (G protein-coupled receptor 55): listed by MetaLinksDB; metabolite activation
4. PPARA (Peroxisome proliferator-activated receptor alpha): listed by MetaLinksDB; metabolite activation
5. TRPV1 (Transient receptor potential cation channel subfamily V member 1): listed by MetaLinksDB; metabolite activation; score 946

Ligand: Oleoylethanolamide